Caption: Schematic model depicting the proposed signaling pathway in LH/hCG-induced miR-122-mediated LHR mRNA down-regulation. Binding of ligand to LHR induces activation of ERK1/2 through the cAMP/PKA pathway. This leads to an increase in the expression of miR-122, which causes the activation of SREBPs through its interaction with unidentified targets. This is followed by the increased expression of LRBP and its LHR mRNA binding activity, which ultimately results in LHR mRNA degradation. Direct activation is shown by solid arrows and indirect interaction/activation is shown by broken arrows.
Paper: Regulation of LH Receptor mRNA Binding Protein by miR-122 in Rat Ovaries. Bindu Menon, et al. Endocrinology. 2013 Dec;154(12):4826-4834. PMC3836072, Figure 7
Pathway figure: Schematic model depicting the proposed signaling pathway in LH/hCG-induced miR-122-mediated LHR mRNA down-regulation
